Receptor: FZD7
Organism: Homo sapiens
Protein name: Frizzled-7

Ligands in cell-cell communication lists:
WNT5A (Protein Wnt-5a): listed by Baccin 2019 (via LIANA), CellCall (via LIANA), CellChatDB (via LIANA), CellChatDB v2, CellTalkDB, Cellinker (via LIANA), ConnectomeDB2025, EMBRACE (via LIANA), HPMR (via LIANA), LIANA consensus, LRdb, NicheNet v1, NicheNet v2, OmniPath ligrecextra, Pavlicev 2017, Ramilowski 2015, connectomeDB2020, iTALK; ncWNT signalling; secreted signaling; KEGG: hsa04310; secreted ligand; inferred from the human pair; literature supported; stimulation; PMID 26198319, 32196115, 10990458, 25605717
WNT11 (Protein Wnt-11): listed by Baccin 2019 (via LIANA), CellCall (via LIANA), CellChatDB (via LIANA), CellChatDB v2, CellTalkDB, Cellinker (via LIANA), ConnectomeDB2025, EMBRACE (via LIANA), LIANA consensus, LRdb, NicheNet v1, NicheNet v2, OmniPath ligrecextra, Ramilowski 2015, connectomeDB2020, iTALK; ncWNT signalling; secreted signaling; KEGG: hsa04310; secreted ligand; inferred from the human pair; literature supported; stimulation; PMID 10862746
WNT3 (Proto-oncogene Wnt-3): listed by Baccin 2019 (via LIANA), CellCall (via LIANA), CellPhoneDB (via LIANA), CellTalkDB, ConnectomeDB2025, EMBRACE (via LIANA), LRdb, NicheNet v1, NicheNet v2, OmniPath ligrecextra, Pavlicev 2017, Qiao 2014, Ramilowski 2015, connectomeDB2020, iTALK; secreted ligand; literature supported; predicted; stimulation; PMID 18313787, 25892522, 28733458, 24032637, 21314951
WNT3A (Protein Wnt-3a): listed by Baccin 2019 (via LIANA), CellCall (via LIANA), CellTalkDB, ConnectomeDB2025, EMBRACE (via LIANA), LRdb, NicheNet v1, NicheNet v2, OmniPath ligrecextra, Pavlicev 2017, Ramilowski 2015, connectomeDB2020, iTALK; secreted ligand; literature supported; predicted; stimulation; PMID 18215320, 25605717, 28733458
MYOC (Myocilin): listed by Baccin 2019 (via LIANA), Cellinker (via LIANA), ConnectomeDB2025, EMBRACE (via LIANA), LIANA consensus, LRdb, NicheNet v2, OmniPath ligrecextra, Ramilowski 2015, connectomeDB2020, iTALK; secreted ligand; literature supported; PMID 19188438
WNT1 (Proto-oncogene Wnt-1): listed by CellCall (via LIANA), CellTalkDB, ConnectomeDB2025, EMBRACE (via LIANA), LRdb, NicheNet v1, OmniPath ligrecextra, Ramilowski 2015, iTALK; putative; predicted; stimulation; PMID 32196115, 28733458
WNT2 (Protein Wnt-2): listed by CellCall (via LIANA), CellTalkDB, LRdb, NicheNet v1, NicheNet v2, OmniPath ligrecextra, Ramilowski 2015, connectomeDB2020, iTALK; secreted ligand; literature supported; predicted; stimulation; PMID 26198319, 32196115, 23815780
WNT5B (Protein Wnt-5b): listed by CellCall (via LIANA), CellChatDB (via LIANA), CellChatDB v2, ConnectomeDB2025, NicheNet v2, OmniPath ligrecextra; ncWNT signalling; secreted signaling; KEGG: hsa04310; inferred from the human pair; stimulation; PMID 25605717
WNT7A (Protein Wnt-7a): listed by ConnectomeDB2025, NicheNet v1, NicheNet v2, Pavlicev 2017, Qiao 2014; predicted; PMID 28733458, 36420144
WNT10B (Protein Wnt-10b): listed by CellCall (via LIANA), ConnectomeDB2025, NicheNet v2, connectomeDB2020; secreted ligand; PMID 29979633
WNT2B (Protein Wnt-2b): listed by CellCall (via LIANA), ConnectomeDB2025, NicheNet v2, connectomeDB2020; secreted ligand; PMID 18567805, 25892522
WNT6 (Protein Wnt-6): listed by CellCall (via LIANA), ConnectomeDB2025, NicheNet v2, connectomeDB2020; secreted ligand; inferred from the human pair; PMID 27122540
WNT4 (Protein Wnt-4): listed by ConnectomeDB2025, NicheNet v2; inferred from the human pair; PMID 25605717
WNT7B (Protein Wnt-7b): listed by ConnectomeDB2025, NicheNet v2; inferred from the human pair; PMID 29898920
WNT8A (Protein Wnt-8a): listed by NicheNet v1, NicheNet v2; predicted
D-Mannose: listed by MetaLinksDB; metabolite binding; score 608
L-Fucose: listed by MetaLinksDB; metabolite binding; score 608
Palmitoleic acid: listed by MetaLinksDB; metabolite binding; score 608
ROR1 (Inactive tyrosine-protein kinase transmembrane receptor ROR1): listed by OmniPath ligrecextra; stimulation
ROR2 (Tyrosine-protein kinase transmembrane receptor ROR2): listed by OmniPath ligrecextra; stimulation
RYK (Inactive tyrosine-protein kinase RYK): listed by OmniPath ligrecextra; stimulation
Sodium: listed by MetaLinksDB; metabolite binding; score 557
Sulfate: listed by MetaLinksDB; metabolite binding; score 499
WNT10A (Protein Wnt-10a): listed by NicheNet v2
WNT16 (Protein Wnt-16): listed by NicheNet v2
WNT8B (Protein Wnt-8b): listed by NicheNet v2
WNT9A (Protein Wnt-9a): listed by NicheNet v2
WNT9B (Protein Wnt-9b): listed by NicheNet v2